One subsystem of Staphylococcus aureus N315 (BioModels MODEL2007150001), a genome-scale metabolic model of Staphylococcus aureus: 7 reactions and 4 genes.
The model assigns no subsystems; reactions are grouped by the KEGG pathway of their KEGG reaction, so a group may be only a fragment of its pathway.

reaction | equation | compartment | EC | gene rule | PMID
acetaldehyde:NAD+ oxidoreductase (CoA-acetylating) | Acetaldehyde + CoA + NAD+ ⇌ Acetyl-CoA + NADH + H+ | cytosol | 1.2.1.10 | SA0143 | -
Acetyl-CoA:acetyl-CoA C-acetyltransferase | 2 Acetyl-CoA ⇌ CoA + Acetoacetyl-CoA | cytosol | 2.3.1.9, 2.3.1.16 | SA0342 or SA0534 or SA0223 | -
Succinyl-CoA:acetyl-CoA C-acyltransferase | Succinyl-CoA + Acetyl-CoA ⇌ CoA + 3-Oxoadipyl-CoA | cytosol | 2.3.1.16, 2.3.1.174 | SA0223 | -
Glutaryl-CoA:(acceptor) 2,3-oxidoreductase | Glutaryl-CoA + Acceptor ⇌ Glutaconyl-1-CoA + Reduced acceptor | cytosol | 1.3.99.32 | - | -
4-Carboxymethylbut-3-en-4-olide enol-lactonohydrolase | 2-Oxo-2,3-dihydrofuran-5-acetate + H2O ⇌ 3-Oxoadipate | cytosol | 3.1.1.24 | - | -
(S)-3-Hydroxybutanoyl-CoA hydro-lyase | (S)-3-Hydroxybutanoyl-CoA ⇌ Crotonoyl-CoA + H2O | cytosol | 4.2.1.17 | - | -
rxn03871 | 2-Ketocyclohexane-1-carboxyl-CoA + H2O ⇌ 6-Carboxyhexanoyl-CoA | cytosol | 3.1.2.- | - | -

Subsystem: Benzoate degradation